Hippo-YAP signaling
Organism: Homo sapiens. WikiPathways WP4537.
Classified as: Hippo signaling pathway

When the Hippo-YAP pathway is in the "ON" state, YAP and TAZ are phosphorylated and held in cytoplasm.  When the pathway is in the "OFF" state, unphosphorylated YAP and TAZ accumulate in the nucleus with TEAD.
This pathway was created based on figure 1 from Zhou et al.
Phosphorylatin sites were added based on information from PhosphoSitePlus, www.phosphosite.org.

Steps of the pathway (the order is not curated; it follows the arrows of the diagram):
1. NF2 {P at Ser518} -> STK3:SAV1:STK4 (MST1) {P at Thr183} complex
2. STK3:SAV1:STK4 (MST1) {P at Thr183} complex -> CXCL10:LATS1 {P at Thr1079}:LATS2 {P at Thr1041} complex
3. STK3:SAV1:STK4 (MST1) {P at Thr183} complex -> STK38L:NDRG1 {P} complex
4. CXCL10:LATS1 {P at Thr1079}:LATS2 {P at Thr1041} complex -> YAP1 {P at Tyr407, P at Ser127, P at Thr83}:WWTR1 {P at Tyr407} complex
5. YAP1 {P at Tyr407, P at Ser127, P at Thr83}:WWTR1 {P at Tyr407} complex -> Degradation
6. YAP1 {P at Tyr407, P at Ser127, P at Thr83}:WWTR1 {P at Tyr407} complex -> TEAD1:TEAD2:TEAD3:TEAD4:YAP1:WWTR1 complex
7. YAP1 {P at Tyr407, P at Ser127, P at Thr83}:WWTR1 {P at Tyr407} complex -> 14-3-3:YAP1 {P at Ser127, P at Tyr407, P at Thr83}:WWTR1 {P at Tyr407} complex
8. RASSF1 -> STK3:SAV1:STK4 (MST1) {P at Thr183} complex
9. (MINK1, TNIK, MAP4K1, MAP4K2, MAP4K4, MAP4K3) -> CXCL10:LATS1 {P at Thr1079}:LATS2 {P at Thr1041} complex
10. (MINK1, TNIK, MAP4K1, MAP4K2, MAP4K4, MAP4K3) -> STK38L:NDRG1 {P} complex

Gene products (22): CXCL10, STK3, STK38L, SAV1, LATS1, YAP1, MINK1, TNIK, NF2, LATS2, NDRG1, RASSF1, WWTR1, MST1, MAP4K1, MAP4K2, MAP4K4, MAP4K3, TEAD1, TEAD2, TEAD3, TEAD4

Diagram labels: Nucleus; Hippo-YAP pathway "ON"; Hippo-YAP pathway "OFF"
References:
- Zhou W et al. (2018) How Hippo Signaling Pathway Modulates Cardiovascular Development and Diseases. J Immunol Res. PMID 29577047